BMPR1A
Organism: Homo sapiens
Protein name: Bone morphogenetic protein receptor type-1A

Receptors in cell-cell communication lists:
BMP2 (Bone morphogenetic protein 2): listed by HPMR (via LIANA); most lists have ligand and receptor the other way round
ENG (Endoglin): listed by Cellinker (via LIANA)